# Alpha-methylacyl-CoA racemase (gene AMACR, UniProt Q9UHK6, HMDBP02680, locus 5p13); also called 2-methylacyl-CoA racemase

Organism: Homo sapiens
Type: enzyme
EC: 5.1.99.4
Location: Mitochondrion; Peroxisome
General function: Involved in catalytic activity
Specific function: Racemization of 2-methyl-branched fatty acid CoA esters. Responsible for the conversion of pristanoyl-CoA and C27-bile acyl-CoAs to their (S)-stereoisomers.
Domains: CoA_transf_3 (PF02515)

## Reactions
(2S)-2-methylacyl-CoA = (2R)-2-methylacyl-CoA (experimental data)
(25R)-3alpha,7alpha,12alpha-Trihydroxy-5beta-cholestan-26-oyl-CoA = (25S)-3alpha,7alpha,12alpha-Trihydroxy-5beta-cholestan-26-oyl-CoA (experimental data; R08734)
(25R)-3alpha,7alpha-Dihydroxy-5beta-cholestanoyl-CoA = (25S)-3alpha,7alpha-Dihydroxy-5beta-cholestanoyl-CoA (experimental data; R08739)

## Pathways
27-Hydroxylase Deficiency (SMP00720); bile acid biosynthesis; Cerebrotendinous Xanthomatosis (CTX) (SMP00315); Congenital Bile Acid Synthesis Defect Type II (SMP00314); Congenital Bile Acid Synthesis Defect Type III (SMP00318); Familial Hypercholanemia (FHCA) (SMP00317); fatty acid metabolism; Peroxisome (map04146); Primary bile acid biosynthesis (map00120); Primary bile acid biosynthesis (map00120); Zellweger Syndrome (SMP00316)

## Associated metabolites
Pristanoyl-CoA; Heptanoyl-CoA; (25R)-3alpha,7alpha,12alpha-Trihydroxy-5beta-cholestan-26-oyl-CoA; (25S)-3alpha,7alpha,12alpha-Trihydroxy-5beta-cholestan-26-oyl-CoA; (25R)-3alpha,7alpha-Dihydroxy-5beta-cholestanoyl-CoA; (25S)-3alpha,7alpha-Dihydroxy-5beta-cholestanoyl-CoA; Bile acid

## Gene Ontology
Biological process: bile acid biosynthetic process; fatty acid beta-oxidation using acyl-CoA oxidase
Cellular component: mitochondrion; peroxisome; peroxisomal matrix
Function: catalytic activity
Molecular function: catalytic activity; alpha-methylacyl-CoA racemase activity
Process: metabolic process

## References
PMID 15489334, PMID 17974005, PMID 11060344, PMID 10655068, PMID 7649182, PMID 12512044